Magnesium transporter MRS2 homolog, mitochondrial (gene MRS2, UniProt Q9HD23, HMDBP08762, locus 6p22.3-p22.1); also called MRS2-like protein

Organism: Homo sapiens
Location: Mitochondrion inner membrane; Multi-pass membrane protein
General function: Involved in ion transport
Specific function: Magnesium transporter that may mediate the influx of magnesium into the mitochondrial matrix.

Associated metabolites
Magnesium

Gene Ontology
Cellular component: mitochondrial inner membrane; integral to membrane
Molecular function: magnesium ion transmembrane transporter activity

References
PMID 14574404, PMID 14702039, PMID 15489334, PMID 11401429